Compound: Angiotensin IV
KEGG compound C15849
Also called: Angiotensin II, 1-des-asn-2-arg

## Properties
- Formula: C40H54N8O8
- Exact mass: 774.4065
- Mol weight: 774.90
- Sequence: Val Tyr Ile His Pro Phe
- Type: Peptide
- Organism: Homo sapiens

## Pathways
- Renin-angiotensin system (map04614)

## Classification
- Compounds with biological roles > Hormones and transmitters > Peptide hormones > Angiotensin
- Bioactive peptides > Cardiovascular peptides > Angiotensin

## Cross-references
- CAS: 12676-15-2
- PubChem: 47205169
- NIKKAJI: J413.647K
